3-alpha-mycarosylerythronolide B desosaminyl transferase
Rhea reaction RHEA:32091

Enzyme classification: EC 2.4.1.278, 3-alpha-mycarosylerythronolide B desosaminyl transferase
Equation: 3-O-alpha-L-mycarosylerythronolide B + dTDP-alpha-D-desosamine = erythromycin D + dTDP + H(+)
Left side:
- 3-O-alpha-L-mycarosylerythronolide B [3-O-α-mycarosylerythronolide B]: CHEBI:28343; formula C28H50O10, charge 0; SMILES CC[C@H]1OC(=O)[C@H](C)[C@@H](O[C@H]2C[C@@](C)(O)[C@@H](O)[C@H](C)O2)[C@H](C)[C@@H](O)[C@](C)(O)C[C@@H](C)C(=O)[C@H](C)[C@@H](O)[C@H]1C
- dTDP-alpha-D-desosamine [dTDP-α-D-desosamine(1−)]: CHEBI:63260; formula C18H30N3O13P2, charge -1; SMILES Cc1cn([C@H]2C[C@H](O)[C@@H](COP(=O)([O-])OP(=O)([O-])O[C@H]3O[C@H](C)C[C@H]([NH+](C)C)[C@H]3O)O2)c(=O)[nH]c1=O
Right side:
- erythromycin D [erythromycin D(1+)]: CHEBI:63677; formula C36H66NO12, charge 1; SMILES CC[C@H]1OC(=O)[C@H](C)[C@@H](O[C@H]2C[C@@](C)(O)[C@@H](O)[C@H](C)O2)[C@H](C)[C@@H](O[C@@H]2O[C@H](C)C[C@H]([NH+](C)C)[C@H]2O)[C@](C)(O)C[C@@H](C)C(=O)[C@H](C)[C@@H](O)[C@H]1C
- dTDP [dTDP(3−)]: CHEBI:58369; formula C10H13N2O11P2, charge -3; SMILES Cc1cn([C@H]2C[C@H](O)[C@@H](COP(=O)([O-])OP(=O)([O-])[O-])O2)c(=O)[nH]c1=O
- H(+) [hydron]: CHEBI:15378; formula H, charge 1; SMILES [H+]
Reaction SMILES (left to right): CC[C@H]1OC(=O)[C@H](C)[C@@H](O[C@H]2C[C@@](C)(O)[C@@H](O)[C@H](C)O2)[C@H](C)[C@@H](O)[C@](C)(O)C[C@@H](C)C(=O)[C@H](C)[C@@H](O)[C@H]1C.CC1=CN([C@H]2C[C@H](O)[C@@H](COP(=O)([O-])OP(=O)([O-])O[C@H]3O[C@H](C)C[C@H]([NH+](C)C)[C@H]3O)O2)C(=O)NC1=O>>CC[C@H]1OC(=O)[C@H](C)[C@@H](O[C@H]2C[C@@](C)(O)[C@@H](O)[C@H](C)O2)[C@H](C)[C@@H](O[C@@H]2O[C@H](C)C[C@H]([NH+](C)C)[C@H]2O)[C@](C)(O)C[C@@H](C)C(=O)[C@H](C)[C@@H](O)[C@H]1C.CC1=CN([C@H]2C[C@H](O)[C@@H](COP(=O)([O-])OP(=O)([O-])[O-])O2)C(=O)NC1=O.[H+]
Status: approved, chemically balanced.
Cross-references: MetaCyc RXN-12808; KEGG R05531

Enzymes curated in Swiss-Prot (1 proteins, 1 organisms):
- Saccharopolyspora erythraea (strain ATCC 11635 / DSM 40517 / JCM 4748 / NBRC 13426 / NCIMB 8594 / NRRL 2338): eryCIII, 3-alpha-mycarosylerythronolide B desosaminyl transferase (A4F7P3; experimental; PMID:15303858)

Literature: PMID:16218575, PMID:15303858
